# (R)-2-hydroxyisocaproyl-CoA dehydratase beta subunit
KEGG ortholog K20026
Symbol: hadC
EC: 4.2.1.157

## Functional classification
- KEGG Orthology (KO) > Not Included in Pathway or Brite > Unclassified: metabolism > Enzymes with EC numbers
- Enzymes > 4. Lyases > 4.2  Carbon-oxygen lyases > 4.2.1  Hydro-lyases > 4.2.1.157  (R)-2-hydroxyisocaproyl-CoA dehydratase

## Cross-references
- COG: COG1775

## References
- Kim J et al. 2-Hydroxyisocaproyl-CoA dehydratase and its activator from Clostridium difficile. FEBS J 272:550-61 (2005) doi:10.1111/j.1742-4658.2004.04498.x
